Traynard_Boolean_MamCC_Apr2016 (GINsim logical model, repository sybila/biodivine-boolean-models)

This model is an extension of the seminal model of the G1/S restriction point control of mammalian cell cycle, published by Fauré et al (2006). We have used model-checking and computing tree logics (CTL) to progressively refine Fauré's model in order to fit recent experimental observations. The resulting model accounts for the sequential activation of cyclins, the role of Skp2, and emphasizes a multifunctional role for the cell cycle inhibitor Rb.


Species
- CycD: levels 0-1; fixed. CycD stands here for the whole cdk4/6-Cyclin D complex. The positive signals or growth factors ultimately elicit the activation of Cyclin D in the cell. CycD level depends on the presence of growth factor.  Here, Cyc D is considered as  a constant input, maintained through the positive loop. In our model, CycD is necessary for the inactivation of the retinoblastoma protein Rb, and for the sequestration of p27/Kip1.
- Rb2: levels 0-1. Rb is a key tumour suppressor, which is found mutated in a large variety of cancers.  Rb is expressed in the absence of the cyclins, which inhibit it by phosphorylation. The phosphorylation of Rb is a progressive process (Henley et al., 2012).  The phosphorylation of Rb begins in early G1 phase, involving CycD:CDK complexes (Narasimha et al., 2014). This allows some E2F to be released and initiates the transcription and subsequent production of CycE. The CycE:CDK2 kinase activity then leads to hyper-phosphorylation of Rb. As the majority of phosphorylation sites on Rb need to be modified to ab
- E2F: levels 0-1. E2F  factors form dimeric transcription factors,with members of the DP family. The E2F family is usually divided into activators E2Fs (E2F1, E2F2, E2F3a) and repressors E2Fs (E2F3b, E2F4, E2F5), plus the recently discovered E2F6, E2F7 and E2F8, whose structure, regulation and mode of action are slightly different from those of the regular E2Fs (Dimova and Dyson, 2005).  In our present model, E2F represents the activator members (together with their DP partners), the other E2Fs being implicit. E2F is active in the absence of Rb, that blocks E2F self-transcriptional activation (Helin, 1998), and
- CycE: levels 0-1. CycE stands here for the whole cdk2-Cyclin E complex. At the G1/S transition, E2F activates the transcription of Cyclin E. CycE activity requires the presence of E2f and the absence of Rb (Helin, 1998).
- CycA: levels 0-1. CycA stands here for the whole cdk2-Cyclin A complex. The transcription of CycA is activated by E2F in the absence of Rb, which blocks this activation, slightly after Cyclin E, when Rb is more completely inactivated (Helin, 1998, Zhang et al., 2000), in the absence of Cdc20, as well as of the pair formed by Cdh1 and UbcH10,  which both lead to the degradation of CycA (Harper et al., 2002; Rape and Kirschner, 2004). CycA is stable in the absence of its inhibitors Rb, Cdc20, and of the pair Cdh1 and UbcH10. The action of CycA contributes to maintain Rb and p27 inhibition, inactivates E2F and Cyc
- CycB: levels 0-1. Stands for Cdk2/Cyclin B. During M phase, Cyclin B activates Cdc20, sowing the seeds of its own destruction, since CycB is a target of Cdc20.  CycB is active in the absence of both Cdc20 and Cdh1, which target CycB for destruction (Harper et al, 2002).
- p27_1: levels 0-2. p27 is a cdk inhibitor that sequesters cdk2/Cyclin E (CycE) and cdk2/Cyclin A (CycA), preventing them from phosphorylating their targets (reviewed in Coqueret, 2003). A saturation of p27 inhibitory activity by the different cyclins is also  considered in the corresponding logical rule.  p27 is phosphorylated by Cyclin E and Cyclin A associated CDKs, and Skp2 promotes the degradation of phosphorylated p27.   Cyclin D also sequestrates p27 during the cell cycle, but a direct inhibition of p27 by CycD overlooks the role of p27 in the transition from G1 to S. We associate a ternary node with p27 a
- Cdc20: levels 0-1. Cdc20 is one of the activator of the APC, which is an important E3 ubiquitin ligase that is activated in a cyclic fashion (reviewed in Harper et al., 2002) .  Cdc20 is responsible for the metaphase-to-anaphase transition: it activates separase through the destruction of its inhibitor securin; this activation elicits the cleavage of the cohesin complexes that maintain the cohesion between the sister chromatids, thus leading to their separation. Cdc20 also participates in degrading CycA, and indirectly activates Cdh1. CycB indirectly activates Cdc20 (Harper et al., 2002).
- Cdh1: levels 0-1. Cdh1 is one of the activator of the APC, which is an important E3 ubiquitin ligase that is activated in a cyclic fashion (reviewed in Harper et al., 2002) .  Around the G2-to-M-phase transition, CycA inactivates Cdh1, which switches the APC OFF, allowing Cyclin B to appear.  Cdh1 completes CycA and CycB inactivation, and inactivates Cdc20.  In absence of its inhibitors, E2F can be reactivated and a new cycle begins. The activity of Cdh1 requires the absence of CycB and CycA, which inhibit it by phosphorylation (Harper et al., 2002). Cdc20 further activates Cdh1 (Novak and Tyson, 2004). Cdh1 ca
- UbdH10: symbol UbcH10; levels 0-1. The E2 ubiquitin conjugating enzyme UbcH10 is necessary for Cdh1 dependent degradation of Cyclin A and Cyclin B, but not of the other APC substrates. UbcH10 activity can be maintained in the presence of Cdh1 when at least one of its other targets is present (CycA, Cdc20, or CycB) : "Throughout mitosis, the APC/C is saturated with targeting proteins, which spares UBE2C degradation as well as APC/C inactivation. After complete target protein destruction, the APC/C ubiquitinates UBE2C." (Meyer and Rape, 2011; Rape and Kirschner, 2004).  Once all of Cdh1 substrates have been degraded, UbcH10 can u
- Skp2: levels 0-1. "Skp2 is an F box protein and constitutes the substrate recognition subunit of an SCF (Skp1/Cul1/F box protein) ubiquitin ligase complex that targets the CKIs p21 and p27 for degradation. Degradation of Skp2 by APC/CCdh1 contributes to increase the levels of these CKIs in quiescent cells." (Guardavaccaro & Pagano, 2006)  "Unphosphorylated pRb is also able to bind APC/CCdh1. pRb acts as a modulator of APC/CCdh1 ubiquitination activity and enhances the degradation of Skp2, thus promoting the accumulation of p27 and cell-cycle exit."  (Santamaria & Pagano, 2007)
- Rb1: levels 0-1
- p27_2: levels 0-1

Logical rules
- Rb2: level 1 if not CycD and not CycE and ((not CycA and not CycB) or p27_1) and Rb1; level 1 if not CycD and p27_1 and CycE and (not CycA or not CycB) and Rb1; otherwise 0
   inputs: CycA (inhibits), CycE (inhibits), CycB (inhibits), CycD (inhibits), p27_1 (activates), Rb1 (activates)
- E2F: level 1 if (not CycA or (not p27_2 and not Skp2) or p27_2) and not (Rb1 and Rb2) and not (Cdc20 and CycB); otherwise 0
   inputs: Rb2 (inhibits), CycA (inhibits), Skp2 (inhibits), CycB (inhibits), p27_1 (activates), Cdc20 (inhibits), Rb1 (inhibits), p27_2 (activates)
- CycE: level 1 if E2F and not (Rb1 and Rb2); otherwise 0
   inputs: Rb2 (inhibits), E2F (activates), Rb1 (inhibits)
- CycA: level 1 if ((E2F and not Rb1) or CycA) and (not UbcH10 or (not Cdh1 and not Cdc20)); otherwise 0
   inputs: CycA (activates), Cdh1 (inhibits), E2F (activates), UbdH10 (inhibits), Cdc20 (inhibits), Rb1 (inhibits)
- CycB: level 1 if (not UbcH10 or not Cdc20) and not Cdh1; otherwise 0
   inputs: Cdh1 (inhibits), UbdH10 (inhibits), Cdc20 (inhibits)
- p27_1: level 1 if CycD and ((not CycB and (not CycA or p27_1) and (not CycE or (p27_1 and p27_2 and not CycA))) or not Skp2); level 1 if p27_2; otherwise 0
   inputs: CycA (inhibits), CycE (inhibits), Skp2 (inhibits), CycB (inhibits), CycD (inhibits), p27_1 (regulates), p27_2 (activates)
- Cdc20: level 1 if CycB; otherwise 0
   inputs: CycB (activates)
- Cdh1: level 1 if (not CycA or (p27_1 and not p27_2 and not Skp2) or (p27_1 and p27_2)) and (not CycB or p27_1); otherwise 0
   inputs: CycA (inhibits), Skp2 (inhibits), CycB (inhibits), p27_1 (activates), p27_2 (activates)
- UbdH10: level 1 if not Cdh1; level 1 if Cdh1 and UbcH10 and (CycA or Cdc20 or CycB); otherwise 0
   inputs: CycA (activates), Cdh1 (inhibits), CycB (activates), UbdH10 (activates), Cdc20 (activates)
- Skp2: level 1 if not Cdh1 or not (Rb1 and Rb2); otherwise 0
   inputs: Rb2 (inhibits), Cdh1 (inhibits), Rb1 (inhibits)
- Rb1: level 1 if not CycE and not CycA and not CycB; level 1 if Rb2; level 1 if (CycE or CycA or CycB) and p27_1; otherwise 0
   inputs: Rb2 (activates), CycA (inhibits), CycE (inhibits), CycB (inhibits), p27_1 (activates)
- p27_2: level 1 if not CycD and ((not CycB and (not CycA or p27_1) and (not CycE or (p27_1 and p27_2 and not CycA))) or not Skp2) and p27_1; otherwise 0
   inputs: CycA (inhibits), CycE (inhibits), Skp2 (inhibits), CycB (inhibits), CycD (inhibits), p27_1 (activates), p27_2 (activates)